Organism: Homo sapiens

Receptors in cell-cell communication lists:
ITGB1 (Integrin beta-1): listed by NicheNet v2
[this ligand] (Protocadherin alpha-12): listed by CellChatDB v2; PCDH signalling; cell-cell contact; PMID 35253643, 32694982
PCDHGB1 (Protocadherin gamma-B1): listed by NicheNet v1; predicted

Ligand: PCDHA12
Protein name: Protocadherin alpha-12